StmC, Glycosyltransferase (MITE MITE0000226; uniprot UPI0005831253, genpept KIA76014.1)

Reaction 1: glycosylation. Glycosylation of stromemycin in Aspergillus ustus
  CCCC=CC=CCCc1cc(OC(=O)c2c(O)cc(O)cc2CCC=CC=CCCC)cc(O)c1C(=O)O => CCCC=CC=CCCc1cc(OC(=O)c2c(CCC=CC=CCCC)cc(O)c(C3OC(CO)C(O)C(O)C3O)c2O)cc(O)c1C(=O)O [intermediate]
  reaction SMARTS: [#6:1]1:[#6:5](-[#8:17]):[#6:6]:[#6:4](-[#6:22]-[#6:23]-[#6:24]=[#6:25]-[#6:26]=[#6:27]-[#6:28]-[#6:29]-[#6:30]):[#6:2](-[#6:7](=[#8:9])-[#8:8]-[#6:10]2:[#6:14]:[#6:15](-[#6:31]-[#6:32]-[#6:33]=[#6:34]-[#6:35]=[#6:36]-[#6:37]-[#6:38]-[#6:39]):[#6:13](-[#6:19](=[#8:21])-[#8:20]):[#6:11](-[#8:18]):[#6:12]:2):[#6:3]:1-[#8:16]>>[#6:1]1(-[#6]2-[#8]-[#6](-[#6]-[#8])-[#6](-[#8])-[#6](-[#8])-[#6]-2-[#8]):[#6:5](-[#8:17]):[#6:6]:[#6:4](-[#6:22]-[#6:23]-[#6:24]=[#6:25]-[#6:26]=[#6:27]-[#6:28]-[#6:29]-[#6:30]):[#6:2](-[#6:7](=[#8:9])-[#8:8]-[#6:10]2:[#6:14]:[#6:15](-[#6:31]-[#6:32]-[#6:33]=[#6:34]-[#6:35]=[#6:36]-[#6:37]-[#6:38]-[#6:39]):[#6:13](-[#6:19](=[#8:21])-[#8:20]):[#6:11](-[#8:18]):[#6:12]:2):[#6:3]:1-[#8:16]
  evidence: Heterologous expression, In vitro assay; doi:10.1021/jacs.3c12895

References: doi:10.1021/jacs.3c12895